Ifna2
Organism: Mus musculus
Protein name: Interferon alpha-2

Receptors in cell-cell communication lists:
1. Ifnar2 (Interferon alpha/beta receptor 2): listed by Cain 2020, Ding 2016, Yuzwa 2016
2. Ifnar1 (Interferon alpha/beta receptor 1): listed by Cain 2020, Yuzwa 2016
3. Ifnar1+Ifnar2: listed by CellChatDB v2; IFN-I signalling; secreted signaling; KEGG: mmu04060